Curated chemical-gene interactions, Comparative Toxicogenomics Database
Organism: organism not stated

Effects on cell and tissue processes:
- the compound results in increased regulation of blood pressure, in Cardiovascular System (PMID 18785947)

Compound: Duloxetine Hydrochloride (MeSH D000068736)
